# Aldophosphamide
KEGG compound C07645

Properties
  Formula: C7H15Cl2N2O3P
  Exact mass: 276.0197
  Mol weight: 277.08

Reactions
  4-Hydroxycyclophosphamide <=> Aldophosphamide (R08278)
  Aldophosphamide <=> Phosphoramide mustard + Acrolein (R08279)
  Aldophosphamide + Glutathione <=> 4-Glutathionyl cyclophosphamide + H2O (R08280, EC 2.5.1.18)
  Aldophosphamide + NADH + H+ <=> Alcophosphamide + NAD+ (R08281, EC 1.1.1.1)
  Aldophosphamide + NAD+ + H2O <=> Carboxyphosphamide + NADH + H+ (R08282, EC 1.2.1.5)
  Aldophosphamide + NADP+ + H2O <=> Carboxyphosphamide + NADPH + H+ (R08283, EC 1.2.1.5)

Pathways
  Drug metabolism - cytochrome P450 (map00982)

Cross-references
  CAS: 35144-64-0
  PubChem: 9847
  ChEBI: 2560
  J-GLOBAL: J415.698F
